Streptozocin (part 6 of 25)
Rattus norvegicus, Comparative Toxicogenomics Database, MeSH D013311

- Insulin promotes the reaction [Ozone inhibits the reaction [Streptozocin results in increased expression of HIF1A mRNA]] (PMID 26614261)
- Ozone inhibits the reaction [Streptozocin results in increased expression of HIF1A mRNA] (PMID 26614261)
- [Streptozocin co-treated with Dietary Fats] results in increased expression of HIF1A protein (PMID 35151640)
- [homocastasterone analog co-treated with Streptozocin] results in increased expression of HK1 mRNA (PMID 28822685)
- plumbagin inhibits the reaction [Streptozocin results in decreased activity of HK1 protein] (PMID 22960630)
- Chlorogenic Acid results in decreased susceptibility to [[Streptozocin co-treated with Niacinamide] results in increased activity of HMGCR protein] (PMID 20696151)
- [Dietary Fats co-treated with Streptozocin] results in increased expression of HMGCR mRNA (PMID 27488359)
- myricetin inhibits the reaction [[Streptozocin co-treated with Cadmium] results in increased activity of HMGCR protein] (PMID 25240712)
- [Streptozocin co-treated with Cadmium] results in increased activity of HMGCR protein (PMID 25240712)
- [Streptozocin co-treated with Niacinamide] results in increased activity of HMGCR protein (PMID 20696151)
- [tetrahydrocurcumin co-treated with Chlorogenic Acid] results in decreased susceptibility to [[Streptozocin co-treated with Niacinamide] results in increased activity of HMGCR protein] (PMID 20696151)
- tetrahydrocurcumin results in decreased susceptibility to [[Streptozocin co-treated with Niacinamide] results in increased activity of HMGCR protein] (PMID 20696151)
- Warfarin inhibits the reaction [[Dietary Fats co-treated with Streptozocin] results in increased expression of HMGCR mRNA] (PMID 27488359)
- vanadyl sulfate inhibits the reaction [Streptozocin results in increased expression of HMGCS2 mRNA] (PMID 16684804)
- bisacurone inhibits the reaction [[Dietary Sugars co-treated with Dietary Fats co-treated with Streptozocin] results in decreased expression of HMOX1 mRNA] (PMID 36510688)
- caffeic acid phenethyl ester inhibits the reaction [Streptozocin results in increased expression of HMOX1 protein] (PMID 24508943)
- chromium mesoporphyrin inhibits the reaction [[Streptozocin co-treated with Hemin] results in increased activity of HMOX1 protein] (PMID 19190261)
- [cobaltiprotoporphyrin co-treated with Streptozocin] results in increased activity of HMOX1 protein (PMID 16595661)
- [cobaltiprotoporphyrin co-treated with Streptozocin] results in increased expression of HMOX1 protein (PMID 16595661)
- cobaltiprotoporphyrin inhibits the reaction [Streptozocin results in decreased expression of and results in decreased activity of HMOX1 protein] (PMID 22675305)
- cobaltiprotoporphyrin promotes the reaction [Streptozocin results in increased expression of HMOX1 protein] (PMID 19019021)
- Curcumin inhibits the reaction [Streptozocin results in decreased expression of HMOX1 protein] (PMID 25541178)
- diallyl trisulfide inhibits the reaction [Streptozocin results in decreased expression of HMOX1 protein] (PMID 23453443)
- [Dietary Sugars co-treated with Dietary Fats co-treated with Streptozocin] results in decreased expression of HMOX1 mRNA (PMID 36510688)
- Dimethyl Fumarate inhibits the reaction [[Streptozocin co-treated with Dietary Fats] results in decreased expression of HMOX1 protein] (PMID 36999408)
- diphenyldiselenide inhibits the reaction [Streptozocin results in decreased expression of HMOX1 mRNA] (PMID 33639173)
- diphenyldiselenide inhibits the reaction [Streptozocin results in decreased expression of HMOX1 protein] (PMID 33639173)
- Gliclazide inhibits the reaction [[Streptozocin co-treated with Niacinamide] results in decreased expression of HMOX1 protein] (PMID 21439372)
- [Glyburide co-treated with Dimethyl Fumarate] inhibits the reaction [[Streptozocin co-treated with Dietary Fats] results in decreased expression of HMOX1 protein] (PMID 36999408)
- Glyburide inhibits the reaction [[Dietary Sugars co-treated with Dietary Fats co-treated with Streptozocin] results in decreased expression of HMOX1 mRNA] (PMID 36510688)
- Glyburide inhibits the reaction [[Streptozocin co-treated with Dietary Fats] results in decreased expression of HMOX1 protein] (PMID 36999408)
- Glyburide inhibits the reaction [Streptozocin results in increased expression of HMOX1 mRNA] (PMID 30817903)
- isoquercitrin inhibits the reaction [Streptozocin results in increased expression of HMOX1 mRNA] (PMID 30817903)
- Metformin inhibits the reaction [[Streptozocin co-treated with Dietary Fats] results in decreased expression of HMOX1 protein] (PMID 36999408)
- Metformin inhibits the reaction [Streptozocin results in decreased expression of HMOX1 mRNA] (PMID 33639173)
- Metformin inhibits the reaction [Streptozocin results in increased expression of HMOX1 mRNA] (PMID 21457706)
- palbinone inhibits the reaction [Streptozocin results in decreased expression of HMOX1 mRNA] (PMID 32202043)
- Propofol inhibits the reaction [Streptozocin results in decreased activity of HMOX1 protein] (PMID 24810525)
- Resveratrol inhibits the reaction [[Streptozocin co-treated with Niacinamide] results in decreased expression of HMOX1 protein] (PMID 21439372)
- rhapontin inhibits the reaction [Streptozocin results in decreased expression of HMOX1 mRNA] (PMID 32662907)
- rhapontin inhibits the reaction [Streptozocin results in decreased expression of HMOX1 protein] (PMID 32662907)
- [Streptozocin co-treated with Dietary Fats] results in decreased expression of HMOX1 protein (PMID 36999408)
- [Streptozocin co-treated with Hemin] results in increased activity of HMOX1 protein (PMID 19190261)
- [Streptozocin co-treated with Niacinamide] results in decreased expression of HMOX1 protein (PMID 21439372)
- Streptozocin results in decreased expression of and results in decreased activity of HMOX1 protein (PMID 22675305)
- Streptozocin results in increased expression of and results in decreased activity of HMOX1 protein (PMID 24810525)
- STUB1 inhibits the reaction [Streptozocin results in decreased expression of HMOX1 protein] (PMID 35442559)
- sulforaphane inhibits the reaction [Streptozocin results in decreased expression of HMOX1 mRNA] (PMID 31173751)
- tin mesoporphyrin inhibits the reaction [[cobaltiprotoporphyrin co-treated with Streptozocin] results in increased activity of HMOX1 protein] (PMID 16595661)
- tin mesoporphyrin inhibits the reaction [[cobaltiprotoporphyrin co-treated with Streptozocin] results in increased expression of HMOX1 protein] (PMID 16595661)
- [Resveratrol co-treated with Streptozocin] results in increased expression of HOPX mRNA (PMID 25905778)
- Trientine inhibits the reaction [Streptozocin results in decreased expression of HSD17B10 protein] (PMID 21136691)
- [Resveratrol co-treated with Streptozocin] results in decreased expression of HSD17B2 mRNA (PMID 25905778)
- Flavonoids inhibits the reaction [Streptozocin results in decreased expression of HSD3B protein] (PMID 31696645)
- 4-phenylbutyric acid inhibits the reaction [Streptozocin results in increased expression of HSPA5 protein] (PMID 30980806)
- Bilirubin inhibits the reaction [[Streptozocin co-treated with Dietary Fats] results in increased expression of HSPA5 mRNA] (PMID 37054934)
- Chlorogenic Acid inhibits the reaction [[Streptozocin co-treated with Dietary Fats co-treated with Fructose] results in increased expression of HSPA5 protein] (PMID 34801538)
- Metformin inhibits the reaction [[Streptozocin co-treated with Dietary Fats co-treated with Fructose] results in increased expression of HSPA5 protein] (PMID 34801538)
- moutan cortex inhibits the reaction [Streptozocin results in increased expression of and results in increased secretion of HSPA5 protein] (PMID 27664441)
- [Streptozocin co-treated with Dietary Fats co-treated with Fructose] results in increased expression of HSPA5 protein (PMID 34801538)
- [Streptozocin co-treated with Dietary Fats] results in increased expression of HSPA5 mRNA (PMID 37054934)
- Streptozocin results in increased expression of and results in increased secretion of HSPA5 protein (PMID 27664441)
- Trientine inhibits the reaction [Streptozocin results in decreased expression of HSPA5 protein] (PMID 19634143)
- Vitamin B 12 inhibits the reaction [Streptozocin results in increased expression of HSPA5 protein] (PMID 38049026)
- Trientine inhibits the reaction [Streptozocin results in decreased expression of HSPA9 protein] (PMID 19634143)
- baicalin inhibits the reaction [Streptozocin results in increased phosphorylation of HSPB1 protein] (PMID 34414639)
- Curcumin inhibits the reaction [Streptozocin results in increased expression of HSPB1 protein] (PMID 18204486)
- Trientine inhibits the reaction [Streptozocin results in decreased expression of HSPD1 protein] (PMID 19634143)
- Trientine inhibits the reaction [Streptozocin results in increased expression of HSPD1 protein] (PMID 21136691)
- Trientine inhibits the reaction [Streptozocin results in decreased expression of HSPE1 protein] (PMID 19634143)
- Trientine inhibits the reaction [Streptozocin results in increased expression of HSPG2 protein] (PMID 19634143)
- Streptozocin inhibits the reaction [8-Hydroxy-2-(di-n-propylamino)tetralin results in increased activity of HTR1A protein] (PMID 18622176)
- Streptozocin inhibits the reaction [4-iodo-2,5-dimethoxyphenylisopropylamine results in increased activity of HTR2A protein] (PMID 18622176)
- Rosiglitazone inhibits the reaction [Streptozocin results in decreased expression of IAPP mRNA] (PMID 18998217)
- Atorvastatin inhibits the reaction [Streptozocin results in increased expression of ICAM1 mRNA] (PMID 17589825)
- Atorvastatin inhibits the reaction [Streptozocin results in increased expression of ICAM1 protein] (PMID 17589825)
- candesartan inhibits the reaction [Streptozocin results in increased expression of ICAM1 protein] (PMID 16139267)
- cloricromen inhibits the reaction [Streptozocin results in increased expression of ICAM1 protein] (PMID 19279317)
- fasudil inhibits the reaction [Streptozocin results in increased expression of ICAM1 protein] (PMID 23376009)
- Gliclazide inhibits the reaction [[Streptozocin co-treated with Cholesterol, Dietary] results in increased expression of ICAM1 protein] (PMID 14871415)
- KLK1 protein inhibits the reaction [Streptozocin results in increased expression of ICAM1 protein] (PMID 16129698)
- moutan cortex inhibits the reaction [Streptozocin results in increased expression of ICAM1 protein] (PMID 27664441)
- Resveratrol inhibits the reaction [Streptozocin results in increased expression of ICAM1 protein] (PMID 24513509)
- Rosiglitazone inhibits the reaction [Streptozocin results in increased expression of ICAM1 mRNA] (PMID 19246972)
- Rosiglitazone inhibits the reaction [Streptozocin results in increased expression of ICAM1 protein] (PMID 19246972)
- [Streptozocin co-treated with Cholesterol, Dietary] results in increased expression of ICAM1 protein (PMID 14871415)
- [Resveratrol co-treated with Streptozocin] results in increased expression of IFITM3 mRNA (PMID 25905778)
- arjunolic acid inhibits the reaction [Streptozocin results in decreased expression of IFNG protein] (PMID 20053369)
- Curcumin inhibits the reaction [Streptozocin results in decreased expression of IFNG protein] (PMID 25541178)
- Dimethyl Fumarate inhibits the reaction [[Streptozocin co-treated with Dietary Fats] results in increased expression of IGF1 protein] (PMID 36999408)
- [Glyburide co-treated with Dimethyl Fumarate] inhibits the reaction [[Streptozocin co-treated with Dietary Fats] results in increased expression of IGF1 protein] (PMID 36999408)
- Glyburide inhibits the reaction [[Streptozocin co-treated with Dietary Fats] results in increased expression of IGF1 protein] (PMID 36999408)
- Metformin inhibits the reaction [[Streptozocin co-treated with Dietary Fats] results in increased expression of IGF1 protein] (PMID 36999408)
- Phycocyanin inhibits the reaction [Streptozocin results in decreased expression of IGF1 protein] (PMID 32805344)
- Rivastigmine inhibits the reaction [Streptozocin results in decreased expression of IGF1 protein] (PMID 32805344)
- [Streptozocin co-treated with Dietary Fats] results in increased expression of IGF1 protein (PMID 36999408)
- Wortmannin inhibits the reaction [Phycocyanin inhibits the reaction [Streptozocin results in decreased expression of IGF1 protein]] (PMID 32805344)
- [Dietary Fats co-treated with Streptozocin co-treated with Ovalbumin] results in decreased expression of IGF1R mRNA (PMID 36547818)
- [Dietary Fats co-treated with Streptozocin co-treated with Ovalbumin] results in decreased expression of IGF1R protein (PMID 36547818)
- Metformin promotes the reaction [[Dietary Fats co-treated with Streptozocin co-treated with Ovalbumin] results in decreased expression of IGF1R mRNA] (PMID 36547818)
- Metformin promotes the reaction [[Dietary Fats co-treated with Streptozocin co-treated with Ovalbumin] results in decreased expression of IGF1R protein] (PMID 36547818)
- xanthoceraside inhibits the reaction [Streptozocin results in decreased expression of IGF1R protein] (PMID 23562514)
- [Resveratrol co-treated with Streptozocin] results in decreased expression of IGF2BP3 mRNA (PMID 25905778)
- IGF2R protein alternative form results in increased susceptibility to Streptozocin (PMID 35993117)
- [IGF2R protein alternative form results in increased susceptibility to Streptozocin] which results in increased abundance of Cholesterol (PMID 35993117)
- [IGF2R protein alternative form results in increased susceptibility to Streptozocin] which results in increased abundance of Triglycerides (PMID 35993117)
- IGF2R protein modified form promotes the reaction [Streptozocin results in decreased expression of NFKBIA protein modified form] (PMID 36462176)
- IGF2R protein modified form promotes the reaction [Streptozocin results in increased expression of IL1B protein] (PMID 36462176)
- IGF2R protein modified form promotes the reaction [Streptozocin results in increased expression of PTGS2 protein] (PMID 36462176)
- IGF2R protein modified form promotes the reaction [Streptozocin results in increased expression of RELA protein modified form] (PMID 36462176)
- IGF2R protein modified form promotes the reaction [Streptozocin results in increased expression of TNF protein] (PMID 36462176)
- Streptozocin promotes the reaction [IGF2R protein alternative form results in increased abundance of Triglycerides] (PMID 35993117)
- Streptozocin promotes the reaction [IGF2R protein modified form results in decreased expression of NFKBIA protein modified form] (PMID 36462176)
- Streptozocin promotes the reaction [IGF2R protein modified form results in increased expression of IL6 protein] (PMID 36462176)
- Streptozocin promotes the reaction [IGF2R protein modified form results in increased expression of RELA protein modified form] (PMID 36462176)
- [Resveratrol co-treated with Streptozocin] results in increased expression of IGFBP2 mRNA (PMID 25905778)
- [Resveratrol co-treated with Streptozocin] results in increased expression of IGSF6 mRNA (PMID 25905778)
- diphenyldiselenide inhibits the reaction [Streptozocin results in decreased expression of IL10 protein] (PMID 33639173)
- Metformin inhibits the reaction [[Streptozocin co-treated with Dietary Fats] results in decreased expression of IL10 protein] (PMID 35085591)
- Metformin inhibits the reaction [Streptozocin results in decreased expression of IL10 protein] (PMID 33639173)
- rhapontin inhibits the reaction [Streptozocin results in decreased expression of IL10 mRNA] (PMID 32662907)
- rhapontin inhibits the reaction [Streptozocin results in decreased expression of IL10 protein] (PMID 32662907)
- [Streptozocin co-treated with Dietary Fats] results in decreased expression of IL10 protein (PMID 35085591)
- [Streptozocin co-treated with Sodium Glutamate] results in increased expression of IL10 protein (PMID 38084638)
- [Vanadium co-treated with Selenium co-treated with Vitamin E co-treated with Chromium] inhibits the reaction [Streptozocin results in decreased expression of IL10 protein] (PMID 15862027)
- stannous mesoporphyrin inhibits the reaction [4-(4-(3-adamantan-1-ylureido)cyclohexyloxy)benzoic acid inhibits the reaction [Streptozocin results in increased expression of IL17A protein]] (PMID 23611540)
- Allopurinol inhibits the reaction [Streptozocin results in increased expression of IL18 protein] (PMID 23647015)
- nifuroxazide inhibits the reaction [Streptozocin results in increased expression of IL18 mRNA] (PMID 29291386)
- palbinone inhibits the reaction [Streptozocin results in increased expression of IL18 protein] (PMID 32202043)
- Quercetin inhibits the reaction [Streptozocin results in increased expression of IL18 protein] (PMID 23647015)
- scutellarin inhibits the reaction [Streptozocin results in increased expression of IL18 protein] (PMID 37081038)
- [Streptozocin co-treated with Niacinamide co-treated with ENV-2 compound] results in decreased expression of IL18 mRNA (PMID 28322830)
- 7,3'-dihydroxy-4'-methoxyisoflavone inhibits the reaction [[Dietary Fats co-treated with Streptozocin] results in increased expression of IL1B protein] (PMID 31726037)
- Allopurinol inhibits the reaction [Streptozocin results in increased expression of IL1B protein] (PMID 23647015)
- Atorvastatin inhibits the reaction [Streptozocin results in increased expression of IL1B protein] (PMID 17589825)
- bisacurone inhibits the reaction [[Dietary Sugars co-treated with Dietary Fats co-treated with Streptozocin] results in increased expression of IL1B protein] (PMID 36510688)
- Curcumin inhibits the reaction [Streptozocin results in decreased expression of IL1B protein] (PMID 25541178)
- [Dietary Fats co-treated with Streptozocin] inhibits the reaction [Ovalbumin results in increased expression of IL1B protein] (PMID 36547818)
- [Dietary Fats co-treated with Streptozocin] results in increased expression of IL1B protein (PMID 31726037)
- [Dietary Sugars co-treated with Dietary Fats co-treated with Streptozocin] results in increased expression of IL1B protein (PMID 36510688)
- Diosgenin inhibits the reaction [Streptozocin results in increased expression of IL1B mRNA] (PMID 35305976)
- Diosgenin inhibits the reaction [Streptozocin results in increased expression of IL1B protein] (PMID 35305976)
- diphenyldiselenide inhibits the reaction [Streptozocin results in decreased expression of IL1B protein] (PMID 33639173)
- diphenyldiselenide inhibits the reaction [Streptozocin results in increased expression of IL1B mRNA] (PMID 33639173)
- Ellagic Acid inhibits the reaction [[Streptozocin co-treated with Dietary Fats] results in increased expression of IL1B protein] (PMID 24877639)
- Enalapril inhibits the reaction [Streptozocin results in increased expression of IL1B mRNA] (PMID 17167242)
- Gallic Acid inhibits the reaction [[Streptozocin co-treated with Dietary Fats] results in increased expression of IL1B protein] (PMID 26341651)
- Gliclazide inhibits the reaction [[Niacinamide co-treated with Streptozocin] results in increased expression of IL1B protein] (PMID 20307516)
- Gliclazide inhibits the reaction [[Streptozocin co-treated with Niacinamide] results in increased expression of IL1B protein] (PMID 21439372)
- Gliclazide inhibits the reaction [Streptozocin results in increased expression of IL1B protein] (PMID 20643114)
- Glyburide inhibits the reaction [[Dietary Sugars co-treated with Dietary Fats co-treated with Streptozocin] results in increased expression of IL1B protein] (PMID 36510688)
- Glyburide inhibits the reaction [Streptozocin results in increased expression of IL1B mRNA] (PMID 30817903)
- Glyburide inhibits the reaction [Streptozocin results in increased expression of IL1B protein] (PMID 36504472)
- isoquercitrin inhibits the reaction [Streptozocin results in increased expression of IL1B mRNA] (PMID 30817903)
- KLK1 protein inhibits the reaction [Streptozocin results in increased expression of IL1B protein] (PMID 16129698)
- Metformin inhibits the reaction [[Streptozocin co-treated with Dietary Fats] results in increased expression of IL1B protein] (PMID 35085591)
- Metformin inhibits the reaction [Streptozocin results in decreased expression of IL1B protein] (PMID 33639173)
- Metformin inhibits the reaction [Streptozocin results in increased expression of IL1B mRNA] (PMID 33639173)
- Metformin promotes the reaction [[Dietary Fats co-treated with Streptozocin] inhibits the reaction [Ovalbumin results in increased expression of IL1B protein]] (PMID 36547818)
- myrtenol inhibits the reaction [Streptozocin results in increased expression of IL1B protein] (PMID 34477272)
- [Niacinamide co-treated with Streptozocin] results in increased expression of IL1B protein (PMID 20307516)
- palbinone inhibits the reaction [Streptozocin results in increased expression of IL1B protein] (PMID 32202043)
- Pentoxifylline inhibits the reaction [Streptozocin results in increased expression of IL1B mRNA] (PMID 17167242)
- [pimagedine co-treated with Fatty Acids, Omega-3] inhibits the reaction [Streptozocin results in increased expression of and results in increased secretion of IL1B protein] (PMID 12123627)
- pinitol inhibits the reaction [Streptozocin results in increased expression of IL1B protein] (PMID 20643114)
- Plant Extracts inhibits the reaction [Streptozocin results in increased expression of IL1B mRNA] (PMID 25635252)
- Quercetin inhibits the reaction [Streptozocin results in increased expression of IL1B protein] (PMID 23647015)
- [Resveratrol co-treated with Streptozocin] results in increased expression of IL1B mRNA (PMID 25905778)
- Resveratrol inhibits the reaction [[Niacinamide co-treated with Streptozocin] results in increased expression of IL1B protein] (PMID 20307516)
- Resveratrol inhibits the reaction [[Streptozocin co-treated with Niacinamide] results in increased expression of IL1B protein] (PMID 21439372)
- [Streptozocin co-treated with Dietary Fats] results in increased expression of IL1B protein (PMID 24877639, 26341651, 35085591)
- [Streptozocin co-treated with Niacinamide co-treated with ENV-2 compound] results in decreased expression of IL1B mRNA (PMID 28322830)
- [Streptozocin co-treated with Niacinamide] results in increased expression of IL1B protein (PMID 21439372)
- [Streptozocin co-treated with Sodium Glutamate] results in increased expression of IL1B protein (PMID 38084638)
- Streptozocin promotes the reaction [[Oxygen deficiency co-treated with Blood Glucose deficiency] results in increased expression of IL1B mRNA] (PMID 30611788)
- Streptozocin promotes the reaction [[Oxygen deficiency co-treated with Blood Glucose deficiency] results in increased expression of IL1B protein] (PMID 30611788)
- Streptozocin results in increased expression of and results in increased secretion of IL1B protein (PMID 12123627)
- STUB1 inhibits the reaction [Streptozocin results in increased phosphorylation of IL1B protein] (PMID 35442559)
- sulbutiamine inhibits the reaction [Streptozocin results in increased expression of IL1B protein] (PMID 37224990)
- Tropisetron inhibits the reaction [Streptozocin results in increased expression of IL1B protein] (PMID 36504472)
- 7,3'-dihydroxy-4'-methoxyisoflavone inhibits the reaction [[Dietary Fats co-treated with Streptozocin] results in increased expression of IL1RL1 mRNA] (PMID 31726037)
- [Dietary Fats co-treated with Streptozocin] results in increased expression of IL1RL1 mRNA (PMID 31726037)
- arjunolic acid inhibits the reaction [Streptozocin results in decreased expression of IL2 protein] (PMID 20053369)
- 7,3'-dihydroxy-4'-methoxyisoflavone inhibits the reaction [[Dietary Fats co-treated with Streptozocin] results in increased expression of IL33 mRNA] (PMID 31726037)
- 7,3'-dihydroxy-4'-methoxyisoflavone inhibits the reaction [[Dietary Fats co-treated with Streptozocin] results in increased expression of IL33 protein] (PMID 31726037)
- [Dietary Fats co-treated with Streptozocin] results in increased expression of IL33 mRNA (PMID 31726037)
- [Dietary Fats co-treated with Streptozocin] results in increased expression of IL33 protein (PMID 31726037)
- Resveratrol inhibits the reaction [Streptozocin results in decreased expression of IL4] (PMID 25191525)
- 3,3',4,5'-tetrahydroxystilbene inhibits the reaction [Streptozocin results in increased expression of IL6 mRNA] (PMID 31323227)
- 4-methyl-2-((2-methylbenzyl) amino)-1,3-thiazole-5-carboxylic acid inhibits the reaction [Streptozocin results in increased expression of IL6 protein] (PMID 29233026)
- 7,3'-dihydroxy-4'-methoxyisoflavone inhibits the reaction [[Dietary Fats co-treated with Streptozocin] results in increased expression of IL6 protein] (PMID 31726037)
- 7-hydroxycoumarin inhibits the reaction [Streptozocin results in increased expression of IL6 protein] (PMID 36650709)
- Acetylcysteine inhibits the reaction [Streptozocin results in increased expression of IL6 protein] (PMID 21912612)
- Allopurinol inhibits the reaction [Streptozocin results in increased expression of IL6 protein] (PMID 21912612)
- bisacurone inhibits the reaction [[Dietary Sugars co-treated with Dietary Fats co-treated with Streptozocin] results in increased expression of IL6 protein] (PMID 36510688)
- caryophyllene inhibits the reaction [Streptozocin results in increased expression of IL6 protein] (PMID 26748309)
- crocin inhibits the reaction [Streptozocin results in increased expression of IL6 protein] (PMID 29409856)
- Curcumin inhibits the reaction [Streptozocin results in increased expression of IL6 protein] (PMID 24760747)
- [Dietary Fats co-treated with Streptozocin co-treated with Plant Extracts] affects the expression of IL6 protein (PMID 21439094)
- [Dietary Fats co-treated with Streptozocin co-treated with Quercetin] affects the expression of IL6 mRNA (PMID 21439094)
- [Dietary Fats co-treated with Streptozocin co-treated with Quercetin] affects the expression of IL6 protein (PMID 21439094)
- [Dietary Fats co-treated with Streptozocin] results in increased expression of IL6 protein (PMID 31726037)
- [Dietary Sugars co-treated with Dietary Fats co-treated with Streptozocin] results in increased expression of IL6 protein (PMID 36510688)
- Diosgenin inhibits the reaction [Streptozocin results in increased expression of IL6 mRNA] (PMID 35305976)
- Diosgenin inhibits the reaction [Streptozocin results in increased expression of IL6 protein] (PMID 35305976)
- diphenyldiselenide inhibits the reaction [Streptozocin results in increased expression of IL6 mRNA] (PMID 33639173)
- diphenyldiselenide inhibits the reaction [Streptozocin results in increased expression of IL6 protein] (PMID 33639173)
- Dronabinol inhibits the reaction [Streptozocin results in decreased expression of IL6 protein] (PMID 29181404)
- Ellagic Acid inhibits the reaction [[Streptozocin co-treated with Dietary Fats] results in increased expression of IL6 protein] (PMID 24877639)
- Enalapril inhibits the reaction [Streptozocin results in increased expression of IL6 mRNA] (PMID 17167242)
- Flavonoids inhibits the reaction [Streptozocin results in increased expression of IL6 protein] (PMID 31696645)
- Gallic Acid inhibits the reaction [[Streptozocin co-treated with Dietary Fats] results in increased expression of IL6 protein] (PMID 26341651)
- Gliclazide inhibits the reaction [[Niacinamide co-treated with Streptozocin] results in increased expression of IL6 protein] (PMID 20307516)
- Gliclazide inhibits the reaction [[Streptozocin co-treated with Niacinamide] results in increased expression of IL6 protein] (PMID 21439372)
- Gliclazide inhibits the reaction [Streptozocin results in increased expression of IL6 protein] (PMID 20643114)
- Glyburide inhibits the reaction [[Dietary Sugars co-treated with Dietary Fats co-treated with Streptozocin] results in increased expression of IL6 protein] (PMID 36510688)
- Glyburide inhibits the reaction [Streptozocin results in increased expression of IL6 mRNA] (PMID 30817903, 33724628)
- Glyburide inhibits the reaction [Streptozocin results in increased expression of IL6 protein] (PMID 24760747, 26748309, 33724628)
- hesperetin inhibits the reaction [[Streptozocin co-treated with Dietary Fats] results in increased expression of IL6 protein] (PMID 34922902)
- isoquercitrin inhibits the reaction [Streptozocin results in increased expression of IL6 mRNA] (PMID 30817903)
- mangiferin inhibits the reaction [Streptozocin results in increased expression of IL6 protein] (PMID 37044004)
- Melatonin inhibits the reaction [Streptozocin results in increased expression of IL6 protein] (PMID 32554039)
- Metformin inhibits the reaction [[Streptozocin co-treated with Dietary Fats] results in increased expression of IL6 protein] (PMID 35085591)
- Metformin inhibits the reaction [Streptozocin results in increased expression of IL6 mRNA] (PMID 21457706, 33639173)
- Metformin inhibits the reaction [Streptozocin results in increased expression of IL6 protein] (PMID 33639173)
- moutan cortex inhibits the reaction [Streptozocin results in increased expression of and results in increased secretion of IL6 protein] (PMID 27664441)
- [Niacinamide co-treated with Streptozocin] results in increased expression of IL6 protein (PMID 20307516)
- Pentoxifylline inhibits the reaction [Streptozocin results in increased expression of IL6 mRNA] (PMID 17167242)
- pinitol inhibits the reaction [Streptozocin results in increased expression of IL6 protein] (PMID 20643114)
- Pioglitazone inhibits the reaction [Streptozocin results in increased expression of IL6 protein] (PMID 29233026, 37044004)
- piperlongumine inhibits the reaction [Streptozocin results in increased expression of IL6 mRNA] (PMID 33724628)
